Biosynthetic pathway for catecholamine
An Evaluation of Neuroplasticity and Behavior After Deep Brain Stimulation of the Nucleus Accumbens in an Animal Model of Depression. Steven M. Falowski, et al. Neurosurgery. ;69(6):1281-1290. PMC4707959, F3

Biosynthetic pathway for catecholamine. MAO, monoamine oxidase.
